Text mining of the figure suggests these Homo sapiens genes: GPI, ACLY, IDH1, AGA, ADA

Caption: Changes in proteins and metabolites in carbon fixation in photosynthetic organisms, glycolysis, and the pentose phosphate pathway. The pathways were drawn based on the KEGG database. GapN, glyceraldehyde-3-phosphate dehydrogenase (NADP+) [EC:1.2.1.9]; PK, pyruvate kinase [EC:2.7.1.40]; Pfp, diphosphate-dependent phosphofructokinase [EC:2.7.1.90]; ALDO, fructose-bisphosphate aldolase, class I [EC:4.1.2.13]; ENO, enolase [EC:4.2.1.11]; TPI, triosephosphate isomerase (TIM) [EC:5.3.1.1]; GPI, glucose-6-phosphate isomerase [EC:5.3.1.9]; Pgm, phosphoglucomutase [EC:5.4.2.2]; MDH1, malate dehydrogenase [EC:1.1.1.37]; MDH2, malate dehydrogenase [EC:1.1.1.37]; IDH1, isocitrate dehydrogenase [EC:1.1.1.42]; ACLY, ATP citrate (pro-S)-lyase [EC:2.3.3.8]; E4.2.1.2B, fumarate hydratase, class II [EC:4.2.1.2]; LSC1; succinyl-CoA synthetase alpha subunit [EC:6.2.1.4 6.2.1.5].
Paper: Proteomic and Metabolomic Revealed Differences in the Distribution and Synthesis Mechanism of Aroma Precursors in Yunyan 87 Tobacco Leaf, Stem, and Root at the Seedling Stage. Amin Liu, et al. ACS Omega. 2022 Sep 20;7(37):33295-33306. PMC9494650, F6
Pathway figure: Proteomic and Metabolomic Revealed Differences in the Distribution and Synthesis Mechanism of Aroma Precursors in Yunyan 87 Tobacco Leaf, Stem, and Root at the Seedling Stage
